Kinetic measurements of one enzymatic reaction
Mycobacterium tuberculosis: ribose-phosphate diphosphokinase (EC 2.7.6.1), prs (P9WKE3). Source: Biochemical characterization of the Mycobacterium tuberculosis phosphoribosyl-1-pyrophosphate synthetase (PMID 21045009).
  - forward direction; activated by Phosphate; cofactor Mn2+; concentration(ATP) 0 to 0.0001 M, concentration(Mn2+) 0.002 M, concentration(PrsA) 7e-05 M, Hill coefficient(ATP) 4, Kd(ATP) 2.829e-05 ± 5.4e-07 M
  - forward direction; activated by Phosphate; cofactor Mn2+; Kd(ATP) 3.122e-05 M, concentration(Mn2+) 0.002 M, concentration(ADP) 0.0001 M, concentration(PrsA) 7e-05 M, concentration(ATP) 0 to 0.00015 M
  - forward direction; activated by Phosphate; cofactor Mn2+; Kd(ATP) 9.01e-05 M, concentration(ATP) 0 to 0.00015 M, concentration(Mn2+) 0.002 M, concentration(ADP) 0.002 M, concentration(PrsA) 7e-05 M

Reaction: ATP + PrsA <-> Enzyme-ligand complex (SABIO-RK)